Sulfamethoxazole
Brachionus koreanus, Comparative Toxicogenomics Database, MeSH D013420

Sulfamethoxazole results in decreased expression of mRNA:
- ACHE (PMID 24028855)
